Left side:
- 4-fluorobenzoyl-CoA [4-fluorobenzoyl-CoA(4−)]: CHEBI:188475; formula C28H35FN7O17P3S, charge -4
- H2O [water]: CHEBI:15377; formula H2O, charge 0; SMILES O
Right side:
- 4-hydroxybenzoyl-CoA [4-hydroxybenzoyl-CoA(4−)]: CHEBI:57356; formula C28H36N7O18P3S, charge -4; SMILES CC(C)(COP(=O)([O-])OP(=O)([O-])OC[C@H]1O[C@@H](n2cnc3c(N)ncnc32)[C@H](O)[C@@H]1OP(=O)([O-])[O-])[C@@H](O)C(=O)NCCC(=O)NCCSC(=O)c1ccc(O)cc1
- fluoride: CHEBI:17051; formula F, charge -1; SMILES [F-]
- H(+) [hydron]: CHEBI:15378; formula H, charge 1; SMILES [H+]
Status: approved, chemically balanced.

Literature: PMID:7918379

These participants make up RHEA:87727: 4-fluorobenzoyl-CoA + H2O = 4-hydroxybenzoyl-CoA + fluoride + H(+)
Cross-references: KEGG R08118
